Organism: Homo sapiens
Source: DisGeNet, disease

Members (33):
- ALK, AMOT, CCND1, CDK4, CDKN2A, CYP2C9, DAPK1, DLL1, DTX2, EML4, FJX1, HES5, HRAS, IL2, IQGAP1, IQGAP2, ITGB2, MGMT, NRARP, PCNA, PON1, PTCH1, RELA, S100B, SIRT1, SMO, SOD2, SOX2, SPP1, TGFBR2, TGM2, VEGFA, YAP1

Category: Neoplasms, Intracranial